GntR regulon
Bifidobacterium dentium Bd1, RegPrecise 3

Biological process: Gluconate utilization
Effector: Gluconate
Regulator family: LacI
Regulator locus tag: BDP_1686
Regulog: GntR - Bifidobacteriaceae
Regulator type: Transcription factor
Size: 3 genes in 2 operons
Method: comparative genomics reconstruction; positions are relative to the first gene's start codon

Regulated operons:
- idnO-gntP. Site: TAGGGGTATCGATACACCTA at -91 (score 7.4). Genes: idnO (BDP_1687): Gluconate 5-dehydrogenase (EC 1.1.1.69); gntP (BDP_1688): Gluconate permease.
- gntR. Site: TAGGTGTATCGATACCCCTA at -177 (score 7.4). Genes: gntR (BDP_1686): Transcriptional regulator for gluconate utilization, LacI family.
